Pathway figure: miR-35 regulates germ cell death by buffering MAPK activity via negative regulation of ndk-1 and by also targeting egl-1 after genotoxic stress
Paper: MiR-35 buffers apoptosis thresholds in the C. elegans germline by antagonizing both MAPK and core apoptosis pathways. Anh T. Tran, et al. Cell Death Differ. 2019 Dec;26(12):2637-2651. PMC7224216, F7
Possible Caenorhabditis elegans genes, matched automatically to the figure's text: cep-1, mir-35, ndk-1, mpk-1, egl-1, ced-9, ced-4, ced-3

Caption: miR-35 regulates germ cell death by buffering MAPK activity via negative regulation of ndk-1 and by also targeting egl-1 after genotoxic stress. a miR-35 acts to buffer NDK-1 activation of MAPK. Absence of miR-35 result in more cells enriched in NDK-1 protein, which leads to increase in MAPK activity and germ cell death. b Schematic diagram of model for miR-35 inhibition of MAPK and core apoptosis pathway activation. MiR-35 negatively regulates germ cell death by targeting both EGL-1 in the core apoptosis pathway and NDK-1, a positive regulator of MAPK signalling
